fpr
Escherichia coli K-12 MG1655, RegulonDB 14.5

Location: 4113726-4114472, reverse strand
Promoter sequences: the transcription start is the capital letter

Genes in order:
1. fpr (b3924): flavodoxin/ferredoxin-NADP+ reductase

Transcription units:
- fpr, from promoter fprp (sigma70), start -27 from fpr, sequence tcgattgagccttccagtccttcgggactggaatttttttgttcggagaacgaagataagGcaagtcaatcaaaacaggag; activated by MarA, SoxS. Unrated evidence, PMID 8449868, 8522515.
